MNXR186025: reaction in the MetaNetX namespace

Reaction: adjacent thymidine-2'-deoxycytidine in DNA (MNXM1100403) = hn (MNXM162292) + a dimer of adjacent thymidine and 2'-deoxycytidine in DNA (MNXM744148)
Not balanced or not checked.
Compounds:
- adjacent thymidine-2'-deoxycytidine in DNA (MNXM1100403; metacycM:CPD-20737), C19H23N5O17P3*2, charge -3, SMILES [*]OP(=O)([O-])OC[C@H]1O[C@@H](N2C=C(C)C(=O)NC2=O)C[C@@H]1OP(=O)([O-])OC[C@H]1O[C@@H](N2C=CC(N)=NC2=O)C[C@@H]1OP(=O)([O-])O[*]
- hn (MNXM162292; keggC:C00205)
- a dimer of adjacent thymidine and 2'-deoxycytidine in DNA (MNXM744148; seedM:cpd33875), C19H23N5O17P3*2, charge -3, SMILES [*]OP(=O)([O-])OC[C@H]1O[C@@H]2C[C@@H]1OP(=O)([O-])OC[C@H]1O[C@H](C[C@@H]1OP(=O)([O-])O[*])N1C(=O)N=C(N)[C@@H]3[C@H]1[C@@H]1N2C(=O)NC(=O)[C@]31C

The same reaction in each source database:
- ModelSEED rxn44964: hn + a dimer of adjacent thymidine and 2'-deoxycytidine in DNA = adjacent thymidine-2'-deoxycytidine in DNA
